DNA damage bypass

Organism: Gallus gallus
Source: Reactome R-GGA-353488; GO: translesion synthesis (GO:0019985)

The ability of cells to tolerate DNA damage, even at the cost of decreased genomic stability, is as biologically important as their ability to repair such damage. Such tolerance to unexcised lesions encountered during replication is attributed to DNA damage bypass pathways that utilize novel Y family polymerases to allow resumption of the movement of DNA replication forks that stall after encountering damage. Translesion synthesis (TLS) utilizes the error-prone DNA polymerase (Pol) zeta, Pol eta and Pol kappa, which lack 3' to 5' exonuclease activities and synthesize DNA with low fidelity and weak processivity. The combination of these activities allows the TLS Pols to bypass the damaged bases and thereby restore movement of a stalled replication fork. Rad6/Rad18 mediated mono-ubiquitination of PCNA plays an important, albeit incompletely worked out, role in recruiting such polymerases at the damaged sites (Edmunds et al. 2008).
PMID: 18498753, 12045089

Parent pathway: DNA repair
Contains the pathways:
- Translesion synthesis by DNA polymerases bypassing lesion on DNA template
- RAD18 and ubiquitinated PCNA-mediated recruitment of translesion polymerases

Members (sub-pathways included) (10): DINB1, MAD2L2, PCNA, RCJMB04_24j13, REV1, RPS27A, UBA52, UBB, Unknown, pol eta